SynGO synapse annotation of Cacng2
GO-CAM causal activity model. Organism: Mus musculus.
Rationale: Fig.2: "Stargazin ΔC Reduces Hippocampal Excitatory Synaptic Currents" Fig.3: "Overexpression of Stargazin ΔC::GFP Increases the Mobility of GluR1 and GluR2 Subunits in Neuronal Membrane" Fig.4: "Stargazin Is Involved in AMPAR Stabilization at Synaptic Sites" Fig.6: "Stargazin Stabilizes AMPAR in Neuronal Membrane through Its Specific Interaction with PSD-95" Fig.7: "Stargazin Diffusion Is Reduced on PSD-95 Clusters" Fig.8: "Stargazin and AMPARs Diffuse as Complexes in the Synaptic and Extrasynaptic Membrane". Experimental description: Species (after correspondence with author): Neuronal culture: mouse Stargazin construct: mouse PSD-95 construct: rat

Annotated activities:
1. activity of Cacng2 [PMID 17329211]
   part of: postsynaptic neurotransmitter receptor diffusion trapping (occurs in glutamatergic synapse (part of hippocampal formation)) [PMID 17329211]

Gene products: Cacng2